MNXR110786: R07078

Reaction: 4-Bromocatechol = Bromobenzene-3,4-dihydrodiol
Not balanced or not checked.
Compounds:
- 4-Bromocatechol (MNXM5540; chebi:34388), C6H5BrO2, charge 0, SMILES OC1=C(O)C=C(Br)C=C1
- Bromobenzene-3,4-dihydrodiol (MNXM7136; chebi:34588), C6H7BrO2, charge 0, SMILES OC1C=CC(Br)=CC1O

The same reaction in each source database:
- KEGG R07078: Bromobenzene-3,4-dihydrodiol <=> 4-Bromocatechol
- ModelSEED rxn04881 (R07078): Bromobenzene-3,4-dihydrodiol = 2 H+ + 4-Bromocatechol
- VMH HMR_7047: Bromobenzene-3,4-Dihydrodiol => 2 h + 4-Bromocatechol
